Hydroxyacetylaminofluorene
Homo sapiens, Comparative Toxicogenomics Database, MeSH D006881

Hydroxyacetylaminofluorene results in decreased activity of protein:
- NAT1, NAT2 (PMID 19842618)

Interactions in context:
- SULT2A1 protein results in increased sulfation of Hydroxyacetylaminofluorene (PMID 10752640)
